Isopentenyl diphosphate biosynthesis via DXP pathway in Synechococcus sp. (strain ATCC 27144 / PCC 6301 / SAUG 1402/1) (Anacystis nidulans)

Class: Isoprenoid biosynthesis

Sub-pathway: isopentenyl diphosphate from 1-deoxy-D-xylulose 5-phosphate
Step 1 of 6: 1-deoxy-D-xylulose 5-phosphate reductoisomerase, gene dxr (syc2498_d), UniProt Q9RCT1, EC 1.1.1.267
  1-deoxy-D-xylulose 5-phosphate + NADPH + H(+) => 2-C-methyl-D-erythritol 4-phosphate + NADP(+) [RHEA:13717] PMID:11007968
  Cofactors: Mg(2+), Mn(2+)
  Regulation: Inhibited by fosmidomycin.
  Evidence for the pathway: curator inference (PMID:11007968)
Step 2 of 6: 2-C-methyl-D-erythritol 4-phosphate cytidylyltransferase, gene ispD (syc0848_d), UniProt Q5N3T2, EC 2.7.7.60
  2-C-methyl-D-erythritol 4-phosphate + CTP + H(+) = 4-CDP-2-C-methyl-D-erythritol + diphosphate [RHEA:13429]
  Evidence for the pathway: by sequence model
Step 3 of 6: 4-diphosphocytidyl-2-C-methyl-D-erythritol kinase, gene ispE (syc1203_d), UniProt Q5N2S7, EC 2.7.1.148
  4-CDP-2-C-methyl-D-erythritol + ATP = 4-CDP-2-C-methyl-D-erythritol 2-phosphate + ADP + H(+) [RHEA:18437]
  Function: Catalyzes the phosphorylation of the position 2 hydroxy group of 4-diphosphocytidyl-2C-methyl-D-erythritol.
  Evidence for the pathway: by sequence model
Step 4 of 6: 2-C-methyl-D-erythritol 2,4-cyclodiphosphate synthase, gene ispF (syc0380_d), UniProt Q5N549, EC 4.6.1.12
  4-CDP-2-C-methyl-D-erythritol 2-phosphate = 2-C-methyl-D-erythritol 2,4-cyclic diphosphate + CMP [RHEA:23864]
  Cofactors: a divalent metal cation
  Function: Involved in the biosynthesis of isopentenyl diphosphate (IPP) and dimethylallyl diphosphate (DMAPP), two major building blocks of isoprenoid compounds. Catalyzes the conversion of 4-diphosphocytidyl-2-C-methyl-D-erythritol 2-phosphate (CDP-ME2P) to 2-C-methyl-D-erythritol 2,4-cyclodiphosphate (ME-CPP) with a corresponding release of cytidine 5-monophosphate (CMP).
  Evidence for the pathway: by sequence model
Step 5 of 6: 4-hydroxy-3-methylbut-2-en-1-yl diphosphate synthase (ferredoxin), gene ispG (syc0817_d), UniProt Q5N3W3, EC 1.17.7.1
  (2E)-4-hydroxy-3-methylbut-2-enyl diphosphate + 2 oxidized [2Fe-2S]-[ferredoxin] + H2O = 2-C-methyl-D-erythritol 2,4-cyclic diphosphate + 2 reduced [2Fe-2S]-[ferredoxin] + H(+) [RHEA:26119]
  Cofactors: [4Fe-4S] cluster
  Function: Converts 2C-methyl-D-erythritol 2,4-cyclodiphosphate (ME-2,4cPP) into 1-hydroxy-2-methyl-2-(E)-butenyl 4-diphosphate.
  Evidence for the pathway: by sequence model
Step 6 of 6: 4-hydroxy-3-methylbut-2-enyl diphosphate reductase, gene ispH (syc1431_d), UniProt Q5N249, EC 1.17.7.4
  isopentenyl diphosphate + 2 oxidized [2Fe-2S]-[ferredoxin] + H2O = (2E)-4-hydroxy-3-methylbut-2-enyl diphosphate + 2 reduced [2Fe-2S]-[ferredoxin] + 2 H(+) [RHEA:24488]
  dimethylallyl diphosphate + 2 oxidized [2Fe-2S]-[ferredoxin] + H2O = (2E)-4-hydroxy-3-methylbut-2-enyl diphosphate + 2 reduced [2Fe-2S]-[ferredoxin] + 2 H(+) [RHEA:24825]
  Cofactors: [4Fe-4S] cluster
  Function: Catalyzes the conversion of 1-hydroxy-2-methyl-2-(E)-butenyl 4-diphosphate (HMBPP) into a mixture of isopentenyl diphosphate (IPP) and dimethylallyl diphosphate (DMAPP). Acts in the terminal step of the DOXP/MEP pathway for isoprenoid precursor biosynthesis.
  Evidence for the pathway: by sequence model
